RNA polymerase II complex (RPB1, RAP74, CDK8, CYCC, SRB7, BAF190, BAF47), chromatin structure modifying

Organism: Homo sapiens

Subunits
Cyclin-C (CCNC, UniProt P24863). Component of the Mediator complex, a coactivator involved in regulated gene transcription of nearly all RNA polymerase II-dependent genes. Mediator functions as a bridge to convey information from gene-specific regulatory proteins to the basal RNA polymerase II transcription machinery. Mediator is recruited to promoters by direct interactions with regulatory proteins and serves as a scaffold for the assembly of a functional preinitiation complex with RNA polymerase II and the general transcription factors. Binds to and activates cyclin-dependent kinase CDK8 that phosphorylates the CTD (C-terminal domain) of the large subunit of RNA polymerase II (RNAp II), which may inhibit the formation of a transcription initiation complex.
Cell division protein kinase 8 (CDK8, UniProt P49336), EC 2.7.11.22; 2.7.11.23. Component of the Mediator complex, a coactivator involved in regulated gene transcription of nearly all RNA polymerase II-dependent genes. Mediator functions as a bridge to convey information from gene-specific regulatory proteins to the basal RNA polymerase II transcription machinery. Mediator is recruited to promoters by direct interactions with regulatory proteins and serves as a scaffold for the assembly of a functional preinitiation complex with RNA polymerase II and the general transcription factors. Phosphorylates the CTD (C-terminal domain) of the large subunit of RNA polymerase II (RNAp II), which may inhibit the formation of a transcription initiation complex. Phosphorylates CCNH leading to down-regulation of the TFIIH complex and transcriptional repression. Recruited through interaction with MAML1 to hyperphosphorylate the intracellular domain of NOTCH, leading to its degradation
General transcription factor IIF subunit 1 (GTF2F1, UniProt P35269). TFIIF is a general transcription initiation factor that binds to RNA polymerase II and helps to recruit it to the initiation complex in collaboration with TFIIB. It promotes transcription elongation.
Mediator of RNA polymerase II transcription subunit 21 (MED21, UniProt Q13503). Component of the Mediator complex, a coactivator involved in the regulated transcription of nearly all RNA polymerase II-dependent genes. Mediator functions as a bridge to convey information from gene-specific regulatory proteins to the basal RNA polymerase II transcription machinery. Mediator is recruited to promoters by direct interactions with regulatory proteins and serves as a scaffold for the assembly of a functional preinitiation complex with RNA polymerase II and the general transcription factors.
DNA-directed RNA polymerase II subunit RPB1 (POLR2A, UniProt P24928), EC 2.7.7.6; 2.7.7.48. DNA-dependent RNA polymerase catalyzes the transcription of DNA into RNA using the four ribonucleoside triphosphates as substrates. Largest and catalytic component of RNA polymerase II which synthesizes mRNA precursors and many functional non-coding RNAs. Forms the polymerase active center together with the second largest subunit. Pol II is the central component of the basal RNA polymerase II transcription machinery. It is composed of mobile elements that move relative to each other. RPB1 is part of the core element with the central large cleft, the clamp element that moves to open and close the cleft and the jaws that are thought to grab the incoming DNA template. At the start of transcription, a single stranded DNA template strand of the promoter is positioned within the central active site cleft of Pol II. A bridging helix emanates from RPB1 and crosses the cleft near the catalytic site and is thought to promote translocation of Pol II by acting as a ratchet that moves the RNA-DNA hybrid through the active site by switching from straight to bent conformations at each step of nucleotide addition. During transcription elongation, Pol II moves on the template as the transcript elongates. Elongation is influenced by the phosphorylation status of the C-terminal domain (CTD) of Pol II largest subunit (RPB1), which serves as a platform for assembly of factors that regulate transcription initiation, elongation, termination and mRNA processing. Acts as a RNA-dependent RNA polymerase when associated with small delta antigen of Hepatitis delta virus, acting both as a replicate and transcriptase for the viral RNA circular genome.
SWI/SNF-related matrix-associated actin-dependent regulator of chromatin subfamily B member 1 (SMARCB1, UniProt Q12824). Core component of the BAF (hSWI/SNF) complex. This ATP-dependent chromatin-remodeling complex plays important roles in cell proliferation and differentiation, in cellular antiviral activities and inhibition of tumor formation. The BAF complex is able to create a stable, altered form of chromatin that constrains fewer negative supercoils than normal. This change in supercoiling would be due to the conversion of up to one-half of the nucleosomes on polynucleosomal arrays into asymmetric structures, termed altosomes, each composed of 2 histones octamers. Stimulates in vitro the remodeling activity of SMARCA4/BRG1/BAF190A. Involved in activation of CSF1 promoter. Belongs to the neural progenitors-specific chromatin remodeling complex (npBAF complex) and the neuron-specific chromatin remodeling complex (nBAF complex). During neural development a switch from a stem/progenitor to a post-mitotic chromatin remodeling mechanism occurs as neurons exit the cell cycle and become committed to their adult state. The transition from proliferating neural stem/progenitor cells to post-mitotic neurons requires a switch in subunit composition of the npBAF and nBAF complexes. As neural progenitors exit mitosis and differentiate into neurons, npBAF complexes which contain ACTL6A/BAF53A and PHF10/BAF45A, are exchanged for homologous alternative ACTL6B/BAF53B and DPF1/BAF45B or DPF3/BAF45C subunits in neuron-specific complexes (nBAF). The npBAF complex is essential for the self-renewal/proliferative capacity of the multipotent neural stem cells. The nBAF complex along with CREST plays a role regulating the activity of genes essential for dendrite growth (By similarity). Plays a key role in cell-cycle control and causes cell cycle arrest in G0/G1.